4-hydroxy-2-methyl-3-oxo-4-farnesyl-3,4-dihydroquinoline-1-oxide (cpd31666) in ModelSEED biochemistry

formula C25H33NO3, charge 0, mass 395.541; SMILES CC(C)=CCC/C(C)=C/CC/C(C)=C/CC1(O)C(=O)C(C)=[N+]([O-])c2ccccc21; InChIKey RNXNMMDMLFJCKP-YEFHWUCQSA-N

Synonyms: 4-hydroxy-2-methyl-1-oxo-4-[(2E,6E)-3,7,11-trimethyldodeca-2,6,10-trien-1-yl]-1lambda(5)-quinolin-3(4H)-one; 4-hydroxy-2-methyl-3-oxo-[(2E,6E)-farnesyl]-3,4-dihydroquinoline 1-oxide

MetaCyc CPD-18733; ChEBI 90785

Formed in:
- 4-hydroxy-2-methyl-4-[(2E,6E)-3,7,11-trimethyldodeca-2,6,10-trien-1-yl]quinolin-3(4H)-one 1-oxide <=> 4-hydroxy-2-methyl-3-oxo-4-farnesyl-3,4-dihydroquinoline-1-oxide (rxn42127)
- O2 + H+ + aurachin-C + NADH-P-OR-NOP <=> H2O + NAD-P-OR-NOP + 4-hydroxy-2-methyl-3-oxo-4-farnesyl-3,4-dihydroquinoline-1-oxide (rxn42728, EC 1.14.13.222)
- NAD-P-OR-NOP + 3,4-dihydroxy-2-methyl-4-farnesyl-3H-quinolin-1-ium-1-olate <=> H+ + NADH-P-OR-NOP + 4-hydroxy-2-methyl-3-oxo-4-farnesyl-3,4-dihydroquinoline-1-oxide (rxn44308)
- NAD + 3,4-dihydroxy-2-methyl-4-farnesyl-3H-quinolin-1-ium-1-olate <=> NADH + H+ + 4-hydroxy-2-methyl-3-oxo-4-farnesyl-3,4-dihydroquinoline-1-oxide (rxn52682)
- NADH + O2 + H+ + aurachin-C => H2O + NAD + 4-hydroxy-2-methyl-3-oxo-4-farnesyl-3,4-dihydroquinoline-1-oxide (rxn52732)
- NADPH + O2 + H+ + aurachin-C => H2O + NADP + 4-hydroxy-2-methyl-3-oxo-4-farnesyl-3,4-dihydroquinoline-1-oxide (rxn52733)
Consumed in:
- NADH + 4-hydroxy-2-methyl-3-oxo-4-farnesyl-3,4-dihydroquinoline-1-oxide => H2O + NAD + aurachin B (rxn42270, EC 1.1.1.394)